A mathematical model

Compartments: skin ; blood ; liver ; rest-of-body ; urine 

Species
- amount of chemical in skin: symbol ASkin; in skin; initial 0
- amount of chemical in blood: symbol ABlood; in blood; initial 0
- amount of chemical in liver: symbol ALiver; in liver; initial 0
- amount of chemical in rest-of-body: symbol ARest; in rest-of-body; initial 0
- amount of chemical in urine: symbol AUrine; in urine; initial 0

Reactions
1. _J0: amount of chemical in skin <=> amount of chemical in blood
   rate = QSk * ASkin / Skin / PCSkin
2. _J1: amount of chemical in blood <=> amount of chemical in liver
   rate = QL * ABlood / Blood
3. _J2: amount of chemical in liver <=> amount of chemical in blood
   rate = QL * ALiver / Liver / PCLiver
4. _J3: amount of chemical in blood <=> amount of chemical in rest-of-body
   rate = QR * ABlood / Blood
5. _J4: amount of chemical in blood <=> amount of chemical in skin
   rate = QSk * ABlood / Blood
6. _J5: amount of chemical in rest-of-body <=> amount of chemical in blood
   rate = QR * ARest / Rest / PCRest
7. _J6: amount of chemical in blood <=> amount of chemical in urine
   rate = ABlood / Blood * CLUrine

Rules and equations
- Skin = BSA * FSkinExposed * SkinThickness
- Blood = BW * VBc
- Liver = BW * VLc
- Rest = BW * VBody - Blood - Liver - Skin
- QC = QCC * BW^0.75
- QL = QC * QLc
- QR = QC * QRc
- QSk = QC * QSkc

Parameters
BW (body weight) = 70 10^3 gram; BSA (body surface area) = 190 10^-1 metre^2; VBody (total body density) = 1 litre 10^3 gram^-1; VBc (blood as fraction of total bodyweight) = 0.074 litre 10^3 gram^-1; VLc (liver as fraction of total bodyweight) = 0.0257 litre 10^3 gram^-1; FSkinExposed (fraction of skin exposed) = 0.1 dimensionless; SkinThickness (skin thickness) = 0.1 10^-1 metre; QCC (cardiac output as function of body weight) = 15 litre 3600*second^-1 10^3 gram^-0.75; QRc (fraction of blood flow to rest-of-body) = 0.715 dimensionless; QLc (fraction of blood flow to liver) = 0.227 dimensionless; QSkc (fraction of blood flow to skin) = 0.058 dimensionless; PCLiver (partition coefficient liver:blood) = 2 dimensionless
PCRest (partition coefficient rest:blood) = 1.2 dimensionless; PCSkin (partition coefficient skin:blood) = 0.1 dimensionless; CLUrine (urinary excretion rate) = 10 litre 3600*second^-1

This is simple_dermal (SBML model, repository rivm-syso/pbk-demo-models).